MNXR101157: Lysophospholipase L1 (2-acylglycerophosphoglycerol, n-C14:1) (periplasm)

Reaction: sn-glycero-3-phospho-(1'-rac-glycerol) (MNXM1106891) + (9E)-tetradecenoic acid (MNXM1364443) = 1-Acyl-sn-glycero-3-phosphoglycerol (n-C14:1) (MNXM6604) + H2O (WATER)
Mass and charge balanced.
Compounds:
- sn-glycero-3-phospho-(1'-rac-glycerol) (MNXM1106891; chebi:84515), C6H14O8P, charge -1, SMILES O=P([O-])(OCC(O)CO)OC[C@H](O)CO
- (9E)-tetradecenoic acid (MNXM1364443; chebi:131381), C14H26O2, charge 0, SMILES CCCC/C=C/CCCCCCCC(=O)O
- 1-Acyl-sn-glycero-3-phosphoglycerol (n-C14:1) (MNXM6604; biggM:1agpg141), C20H38O9P, charge -1, SMILES C=CCCCCCCCCCCCC(=O)OCC(O)COP(=O)([O-])OCC(O)CO
- H2O (WATER; mnx:WATER), H2O, charge 0, SMILES [H]O[H]

The same reaction in each source database:
- BiGG LPLIPAL1G141pp (Lysophospholipase L1 (2-acylglycerophosphoglycerol, n-C14:1) (periplasm)): Glycerophosphoglycerol + H+ + Tetradecenoate (n-C14:1) = 1-Acyl-sn-glycero-3-phosphoglycerol (n-C14:1) + H2O H2O
